# HSPA5
Organism: Homo sapiens
Identifier: P11021
Protein name: Endoplasmic reticulum chaperone BiP

Regulation collected from pathway and interaction resources:
HSPA5 (Endoplasmic reticulum chaperone BiP) acts on HSPA5 [HINT, NetPath, PhosphoSite, iPTMnet; PMID 20072699, 21526763, 26655470, 27144892, 29084938, 29323281, 34941000, 15640154, 16196101, 8509403]
EIF2AK3 (Eukaryotic translation initiation factor 2-alpha kinase 3) acts on HSPA5 [BioGRID, HINT, HPRD, PhosphoPoint, SPIKE; PMID 11907036, 28534368, 37482689, 27238082, 17145710]
SIL1 (Nucleotide exchange factor SIL1) activates HSPA5 [BioGRID, HINT, HPRD, IntAct, Lit-BM-17, SIGNOR; PMID 25877869, 12356756, 24473200, 29323281, 33961781]
ERN1 (Serine/threonine-protein kinase/endoribonuclease IRE1) acts on HSPA5 [BioGRID, HINT, HPRD, IntAct, PhosphoPoint, SPIKE; PMID 37107185, 12637535, 26551274, 27238082]
PRNP (Major prion protein) inhibits HSPA5 [BioGRID, HPRD, KEGG, SPIKE; PMID 10970892, 15146195, 16713569]
PRNP (Alternative prion protein) inhibits HSPA5 [BioGRID, HPRD, KEGG, SPIKE; PMID 10970892, 15146195, 16713569]
IKBKB (Inhibitor of nuclear factor kappa-B kinase subunit beta) acts on HSPA5 [PhosphoPoint, SPIKE; PMID 14743216, 17145710]
MAP3K1 (Mitogen-activated protein kinase kinase kinase 1) acts on HSPA5 [PhosphoPoint, SPIKE; PMID 14743216, 17145710]
MAP3K14 (Mitogen-activated protein kinase kinase kinase 14) acts on HSPA5 [PhosphoPoint, SPIKE; PMID 14743216, 17145710]
MAP3K3 (Mitogen-activated protein kinase kinase kinase 3) acts on HSPA5 [PhosphoPoint, SPIKE; PMID 14743216, 17145710]
MAP3K7 (Mitogen-activated protein kinase kinase kinase 7) acts on HSPA5 [PhosphoPoint, SPIKE; PMID 14743216, 17145710]
RIPK1 (Receptor-interacting serine/threonine-protein kinase 1) acts on HSPA5 [PhosphoPoint, SPIKE; PMID 14743216, 17145710]
RIPK3 (Receptor-interacting serine/threonine-protein kinase 3) acts on HSPA5 [PhosphoPoint, SPIKE; PMID 14743216, 17145710]
TBK1 (Serine/threonine-protein kinase TBK1) acts on HSPA5 [PhosphoPoint, SPIKE; PMID 14743216, 17145710]
ATE1 (Arginyl-tRNA--protein transferase 1) inhibits HSPA5 [SIGNOR; PMID 29295953]
ATR (Serine/threonine-protein kinase ATR) acts on HSPA5 [SPIKE; PMID 17478428]
DNAJB9 (DnaJ homolog subfamily B member 9) activates HSPA5 [SIGNOR; PMID 12356756]
E2F1 (Transcription factor E2F1) inhibits HSPA5 [SPIKE, Wang; PMID 18840615]
HERPUD1 (Homocysteine-responsive endoplasmic reticulum-resident ubiquitin-like domain member 1 protein) activates HSPA5 [SIGNOR; PMID 29295953]
MAP3K8 (Mitogen-activated protein kinase kinase kinase 8) acts on HSPA5 [PhosphoPoint, SPIKE; PMID 17145710]
MYC (Myc proto-oncogene protein) activates HSPA5 [SPIKE; PMID 17093053]
SEC61A1+SEC61A2+SEC61B+SEC61G complex activates HSPA5 [SIGNOR; PMID 33925740]
SEC63 (Translocation protein SEC63 homolog) activates HSPA5 [CA1, Cui2007, Wang; PMID 10400622]
Signalling regulators without a cited paper, each acts on HSPA5: ATM [SPIKE]; CDNF [Guide2Pharma]
Signalling regulators without a cited paper, each inhibits HSPA5: GSS, IGFALS, PDCD1, SNCA, SOD1, SPATA2 [KEGG]; MAP2K1 [Wang]
Signalling regulators without a cited paper, each activates HSPA5: GTF2I, MYB, NFYA [Wang]
ATF6 (Cyclic AMP-dependent transcription factor ATF-6 alpha) induces transcription of HSPA5 [ARACNe-GTEx, DoRothEA-A, ExTRI, GOA, KEGG, KEGG-MEDICUS, NTNU.Curated, RegNetwork, SIGNOR, TFactS, TRED, TRRUST, DoRothEA confidence A; PMID 10564271, 10856300, 10866666, 11256944, 12076252, 12713871, 14973138, 15899857, 16452489, 17117415, 17241871, 17522056, 19622751, 19667116, 20165829, 20801537, 22189555]
XBP1 (X-box-binding protein 1) induces transcription of HSPA5 [ExTRI, GEREDB, GOA, TRRUST, DoRothEA confidence D; PMID 11779464, 12713871, 14718536, 17612505, 18528784, 19237191, 20165829, 20170659]
ATF4 (Cyclic AMP-dependent transcription factor ATF-4) activates (majority of sources) or inhibits HSPA5 [ExTRI, GEREDB, GOA, Pavlidis2021, SIGNOR, TRRUST, DoRothEA confidence D; PMID 12871976, 16205636, 16788740, 18815184, 19564919, 22802018, 25681212]
YY1 (Transcriptional repressor protein YY1) induces transcription of HSPA5 [DoRothEA-A, ExTRI, HTRI, HTRIdb, NTNU.Curated, SIGNOR, TFactS, TRRUST, DoRothEA confidence A; PMID 15760841, 15899857, 16452489, 8972185]
ATF6B (Cyclic AMP-dependent transcription factor ATF-6 beta) induces transcription of HSPA5 [ExTRI, GEREDB, GOA, SIGNOR; PMID 11256944, 14973138, 17522056]
GTF2I (General transcription factor II-I) induces transcription of HSPA5 [ExTRI, SIGNOR, TRRUST, DoRothEA confidence D; PMID 15664986, 19097122, 21503958]
AR (Androgen receptor) induces transcription of HSPA5 [GEREDB, HTRIdb; PMID 21125667, 20610535]
ATF1 (Cyclic AMP-dependent transcription factor ATF-1) induces transcription of HSPA5 [ExTRI, NTNU.Curated, RegNetwork, TRED, DoRothEA confidence D; PMID 12871976]
ATF2 (Cyclic AMP-dependent transcription factor ATF-2) induces transcription of HSPA5 [ExTRI, NTNU.Curated; PMID 9422727]
BRCA1 (Breast cancer type 1 susceptibility protein) represses transcription of HSPA5 [SIGNOR, TRRUST; PMID 18776923]
CREB1 (Cyclic AMP-responsive element-binding protein 1) induces transcription of HSPA5 [ExTRI, NTNU.Curated, Pavlidis2021; PMID 12871976]
CREB3L4 (Cyclic AMP-responsive element-binding protein 3-like protein 4) induces transcription of HSPA5 [GOA; PMID 16236796]
CTCF (Transcriptional repressor CTCF) induces transcription of HSPA5 [DoRothEA-A, ORegAnno, PAZAR, DoRothEA confidence A; PMID 22951020]
E2F1 (Transcription factor E2F1) represses transcription of HSPA5 [DoRothEA-A, ExTRI, HTRI, HTRIdb, NTNU.Curated, SIGNOR, TFactS, TRRUST, DoRothEA confidence A; PMID 18840615]
ESR1 (Estrogen receptor) regulates transcription of HSPA5 [HTRIdb; PMID 18414489]
FOXO1 (Forkhead box protein O1) induces transcription of HSPA5 [ExTRI, GEREDB, NTNU.Curated; PMID 20501674]
GATA4 (Transcription factor GATA-4) induces transcription of HSPA5 [ExTRI, NTNU.Curated, TFactS; PMID 16452489]
HDAC1 (Histone deacetylase 1) represses transcription of HSPA5 [SIGNOR, TRRUST; PMID 19417144]
HDAC9 (Histone deacetylase 9) represses transcription of HSPA5 [TRRUST; PMID 19417144]
HNF1A (Hepatocyte nuclear factor 1-alpha) induces transcription of HSPA5 [ExTRI, NTNU.Curated; PMID 21784843]
NFYA (Nuclear transcription factor Y subunit alpha) induces transcription of HSPA5 [ENCODE-proximal, ExTRI, TRRUST, DoRothEA confidence D; PMID 22530004]
hsa-miR-30a-5p targets the mRNA of HSPA5 [miRTarBase; PMID 24612558, 33023006, 34717640]
hsa-miR-199a-5p targets the mRNA of HSPA5 [miRTarBase; PMID 23598416, 28363780]
hsa-miR-181a-5p targets the mRNA of HSPA5 [miRTarBase; PMID 35715868]
hsa-miR-384 targets the mRNA of HSPA5 [miRTarBase; PMID 26864693]
hsa-miR-495-3p targets the mRNA of HSPA5 [miRTarBase; PMID 28363780]
Small molecules without a cited paper, each acts on HSPA5: 3385 [CancerDrugsDB]
Phosphorylation at Thr229 by HSPA5 [PhosphoSite]
Binding partners, no direction known: A2M [HINT, HPRD; PMID 12194978, 17174955]; ACE2 [BioGRID, HINT, IntAct; PMID 34615619, 33965375]; AKT1 [BioGRID, Lit-BM-17; PMID 32164484, 16027165, 21445305]; APC [SPIKE; PMID 20936779]; APP [HINT, IntAct; PMID 33961781, 32814053]; BCAR1 [HPRD, SPIKE; PMID 16169070]; CFTR [HINT, SPIKE; PMID 17110338, 22038833, 26618866, 29924966, 17145710]; DDX24 [HPRD, SPIKE; PMID 16169070]; DMKN [IntAct, Lit-BM-17; PMID 22735594]; DNAJB1 [Cui2007, HINT, Wang; PMID 26496610, 35271311]; DNAJB11 [BioGRID, HINT, IntAct; PMID 21217698, 18923428, 20335166, 26085089, 33961781]; DNAJC1 [HINT, HPRD; PMID 10777498, 26085089]; DNAJC10 [BioGRID, HPRD; PMID 12411443]; DPYSL5 [HPRD, SPIKE; PMID 16169070]; ERP29 [HPRD, SPIKE; PMID 9492298, 16713569]; GRB2 [HINT, IntAct, Lit-BM-17, SPIKE; PMID 12577067, 20936779, 19380743]; HLA-C [BioGRID, HPRD; PMID 7957306]; HSPBP1 [HINT, HPRD; PMID 19659607, 24473200]; HYOU1 [HINT, IntAct; PMID 26496610, 33961781, 30021884]; IGHM [HPRD, SPIKE; PMID 3122216, 16713569]; LDLR [BioGRID, HPRD; PMID 10906332, 16257961]; MTNR1A [HPRD, SPIKE; PMID 17215244, 17145710]; MTNR1B [HINT, HPRD, SPIKE; PMID 17215244, 26514267, 17145710]; NDRG1 [HPRD, SPIKE; PMID 17220478, 17145710]; PAWR [HPRD, SPIKE; PMID 19632185]; PSME3 [HPRD, SPIKE; PMID 16169070, 16713569]; SEC61A1 [BioGRID, Lit-BM-17; PMID 22796945, 26085089]; SNW1 [HINT, IntAct; PMID 12840015, 20467437, 32814053]; SREBF2 [SPIKE; PMID 20936779]; STMN1 [HINT, HPRD, SPIKE; PMID 10197448, 26496610, 7724523, 16713569]
Binding partners, no direction known: TG [BioGRID, HINT, HPRD; PMID 10049727, 11294872]; TRAF6 [NetPath, SPIKE; PMID 16196101, 14743216, 17145710]; TSHR [BioGRID, HINT, HPRD, NetPath; PMID 12383251, 33961781]; UBQLN4 [HINT, Lit-BM-17; PMID 11162551, 26496610]; YWHAB [DOMINO, HPRD, SPIKE; PMID 15324660]

Intercellular roles and location: intracellular, receptor
SIGNOR pathways: COVID-19 Causal Network; SARS-CoV ER STRESS
NetPath pathways: Androgen receptor (AR); Receptor activator of nuclear factor kappa-B ligand (RANKL); Thyroid-stimulating hormone (TSH); Tumor necrosis factor (TNF) alpha